# DGCR8+DROSHA
Organism: Homo sapiens
Identifier: complex of Q8WYQ5_Q9NRR4

Regulation collected from pathway and interaction resources:
1. DDX17 (Probable ATP-dependent RNA helicase DDX17) activates DGCR8+DROSHA [SIGNOR; PMID 26045258]
2. DDX5 (Probable ATP-dependent RNA helicase DDX5) activates DGCR8+DROSHA [SIGNOR; PMID 34936874]

Intercellular roles and location: intracellular